Transforming growth factor B and bone morphogenetic protein signaling pathway and Drosha
Deregulation of Drosha in the pathogenesis of hereditary hemorrhagic telangiectasia. Akiko Hata, et al. Curr Opin Hematol. 2019 May;26(3):161-169. PMC6476316, F1

Transforming growth factor β and bone morphogenetic protein signaling pathway and Drosha. Ligands of the TGFb superfamily, including TGFβs and BMPs, bind to multisubunit complexes of type I, type II, and type III receptors. After the type III receptors attract them to the cell membrane, two pairs of type I and type II receptors form a heterotetrameric complex with the ligands, initiating intracellular signaling. The serine/threonine kinase domain of the type I receptor phosphorylates receptor-regulated Smad (R-Smad) proteins, which bind Smad4, translocate to the nucleus, and regulate gene expression by two alternative mechanisms: modulating transcription of target genes via binding to a consensus sequence known as Smad-binding element (SBE), or facilitating microRNA processing by Drosha and increasing the production of selected microRNAs.
